Reaction: 4alpha-methyl-5alpha-ergosta-8,14,24(28)-trien-3beta-ol (MNXM2619) + NADPH (MNXM738702) = NADP(+) (MNXM5) + 4alpha-Methylfecosterol (MNXM737287)
Not balanced or not checked.
Compounds:
- 4alpha-methyl-5alpha-ergosta-8,14,24(28)-trien-3beta-ol (MNXM2619; chebi:30109), C29H46O, charge 0, SMILES C=C(CC[C@@H](C)[C@H]1CC=C2C3=C(CC[C@@]21C)[C@@]1(C)CC[C@H](O)[C@@H](C)[C@@H]1CC3)C(C)C
- NADPH (MNXM738702; chebi:57783), C21H26N7O17P3, charge -4, SMILES NC(=O)C1=CN([C@@H]2O[C@H](COP(=O)([O-])OP(=O)([O-])OC[C@H]3O[C@@H](N4C=NC5=C4N=CN=C5N)[C@H](OP(=O)([O-])[O-])[C@@H]3O)[C@@H](O)[C@H]2O)C=CC1
- NADP(+) (MNXM5; chebi:58349), C21H25N7O17P3, charge -3, SMILES NC(=O)C1=CC=C[N+]([C@@H]2O[C@H](COP(=O)([O-])OP(=O)([O-])OC[C@H]3O[C@@H](N4C=NC5=C4N=CN=C5N)[C@H](OP(=O)([O-])[O-])[C@@H]3O)[C@@H](O)[C@H]2O)=C1
- 4alpha-Methylfecosterol (MNXM737287; biggM:mfecostrl)

The same reaction in each source database:
- BiGG: Nicotinamide adenine dinucleotide phosphate + 4alpha-Methylfecosterol = H+ + Nicotinamide adenine dinucleotide phosphate - reduced + 4alpha-Methyl-5alpha-ergosta-8,14,24(28)-trien-3beta-ol

Names: 4alpha-methyl-5alpha-ergosta-8,14,24(28)-trien-3beta-ol reductase; Delta(14)-sterol reductase
EC numbers: 1.3.1.70 (Delta(14)-sterol reductase)
Source identifiers: BiGG MERGTROLR
MetaNetX MNXR145574
